A biochemical reaction

[Equation]
Geranylgeranyl diphosphate <=> (3E,7E)-Dolathalia-3,7,11-triene + Diphosphate

[Compounds]
Diphosphate (C00013, H4P2O7)
Geranylgeranyl diphosphate (C00353, C20H36O7P2)
(3E,7E)-Dolathalia-3,7,11-triene (C21688, C20H32)

Name of this reaction: geranylgeranyl-diphosphate diphosphate-lyase [cyclizing, (3E,7E)-dolathalia-3,7,11-triene-forming]
KEGG reaction R11833

[Enzymes]
dolathalia-3,7,11-triene synthase (EC 4.2.3.168)

[Cross-references]
RHEA: 54043
